EC 1.14.17.4: aminocyclopropanecarboxylate oxidase (BRENDA) (part 4 of 4)
Reaction: 1-aminocyclopropane-1-carboxylate + ascorbate + O2 = ethylene + cyanide + dehydroascorbate + CO2 + 2 H2O

Protein in Agrostis stolonifera: A0A161G0R4 [Xiao 2016]
Natural substrates and products in Agrostis stolonifera: 1-aminocyclopropane-1-carboxylate + ascorbate + O2 -> ethylene + cyanide + dehydroascorbate + CO2 + 2 H2O [Xiao 2016]
Cofactors in Agrostis stolonifera: ascorbate [Xiao 2016]
Metals and ions in Agrostis stolonifera: Fe2+ (the conserved domains of ACO enzyme from the ACO family of different species are identical by confirming Fe(II)-binding cofactors (His-Xaa-Asp-Xaa-His) and cosubstrate-binding motifs (Arg-Xaa-Ser)) [Xiao 2016]
Function in Agrostis stolonifera: evolution (the conserved domains of ACO enzyme from the ACO family of different species are identical by confirming Fe(II)-binding cofactors (His-Xaa-Asp-Xaa-His) and cosubstrate-binding motifs (Arg-Xaa-Ser)) [Xiao 2016]; metabolism (the enzyme catalyzes the terminal step in ethylene biosynthesis) [Xiao 2016]
Localisation in Agrostis stolonifera: cytoplasm [Xiao 2016]; subcellular localization study [Xiao 2016]; nucleus [Xiao 2016]
Subunits in Agrostis stolonifera: x * 36250, sequence calculation [Xiao 2016]
pI in Agrostis stolonifera: 4.89 (sequence calculation) [Xiao 2016]
Cloning in Agrostis stolonifera: gene ACO, DNA and amino acid sequence determination and analysis, sequence comparisons and phylogenetic tree, recombinant expression of FLAG-tagged enzyme ACO, recombinant expression of ACO in transgenic Nicotiana benthamiana plants via tranfection by Agrobacterium tumefaciens strain EHA105 under control of promoter CaMV35S [Xiao 2016]
Names used in Agrostis stolonifera: 1-aminocyclopropane-1-carboxylic oxidase [Xiao 2016]; AsACO [Xiao 2016]

Protein in Diospyros kaki: Thumb. [Zheng 2005]
Substrates and products in Diospyros kaki: 1-amino-2-ethylcyclopropane-1-carboxylate + L-ascorbate + O2 + HCO3- -> 1-butene + cyanide + dehydroascorbate + CO2 + H2O [Zheng 2005]
Metals and ions in Diospyros kaki: Fe2+ (KM-value 4 mM) [Zheng 2005]
Inhibitors (-) in Diospyros kaki: Cu2+ [Zheng 2005]; Mg2+ [Zheng 2005]; Mn2+ [Zheng 2005]; Ni2+ [Zheng 2005]; Zn2+ [Zheng 2005]
KM in Diospyros kaki: 40 mM for HCO3- [Zheng 2005]; 114 mM for 1-amino-2-ethylcyclopropane-1-carboxylate [Zheng 2005]
Source tissue in Diospyros kaki: fruit (wounded tissue of mature fruit) [Zheng 2005]
pH optimum in Diospyros kaki: 7.2 [Zheng 2005]
Stability in Diospyros kaki: unstable, activity decreases during in vitro incubation with half-life of 9 min [Zheng 2005]

Protein in plant: studied in [Mirica 2008b]
Activators (+) in plant: ascorbate (dependent) [Mirica 2008b]; increased enzyme activity after wounding of the potatoe [Mirica 2008b]
kcat/KM in plant: 1.021 mM-1 s-1 for O2 [Mirica 2008b]
Function in plant: physiological function (involved in ethylene biosynthesis) [Mirica 2008b]
Source tissue in plant: flower [Mirica 2008b]; leaf [Mirica 2008b]; root [Mirica 2008b]; stem [Mirica 2008b]; stolon [Mirica 2008b]; tuber [Mirica 2008b]
pH optimum in plant: 7.2 (assay at) [Mirica 2008b]
Temperature optimum in plant: 25 °C (assay at) [Mirica 2008b]

Protein in Morus alba: Q0PNH5 (fragment; Morus alba L.) [Pan 2008]
Natural substrates and products in Morus alba: 1-aminocyclopropane-1-carboxylic acid + ascorbate + O2 -> ethylene + cyanide + dehydroascorbate + CO2 + H2O [Pan 2008]
Metals and ions in Morus alba: Fe2+ [Pan 2008]
Expression in Morus alba: up-regulated (damage and low-temperature treatment promote the expression of 1-aminocyclopropane-1-carboxylate oxidase) [Pan 2008]
Source tissue in Morus alba: cotyledon [Pan 2008]; flower [Pan 2008]; leaf [Pan 2008]; ovary [Pan 2008]; seedling [Pan 2008]; stigma [Pan 2008]
Cloning in Morus alba: into the vector PMD 18-T for sequencing [Pan 2008]
Names used in Morus alba: 1-aminocyclopropane-1-carboxylate oxidase [Pan 2008]; ACC oxidase [Pan 2008]

Protein in Malus sylvestris: Malus sylvestris L. Mill. Var. domestica, Borkh., Mansf. [Kondo 2009]; var. domestica [Kondo 2012]
Natural substrates and products in Malus sylvestris: 1-aminocyclopropane-1-carboxylic acid + ascorbate + O2 -> ethylene + cyanide + dehydroascorbate + CO2 + H2O [Kondo 2009]; 1-aminocyclopropane-1-carboxylate + ascorbate + O2 -> ethylene + cyanide + dehydroascorbate + CO2 + 2 H2O [Kondo 2012]
Cofactors in Malus sylvestris: ascorbate [Kondo 2012]
Activators (+) in Malus sylvestris: n-propyl dihydrojasmonate [Kondo 2009]
Expression in Malus sylvestris: down-regulated (the mRNA level and enzyme activity are lower in the 9,10-ketol-octadecadienoic acid-treated fruit than in the untreated control at 119 days after full bloom) [Kondo 2012]
Source tissue in Malus sylvestris: fruit [Kondo 2009, Kondo 2012]; skin [Kondo 2009]; peel [Kondo 2012]
Names used in Malus sylvestris: 1-aminocyclopropane-1-carboxylate oxidase [Kondo 2009]; ACC oxidase [Kondo 2009, Kondo 2012]; Aco1 [Kondo 2012]

Protein in Mangifera indica: studied in [Murti 2005]; cv. Manila, gene ACO [Lagunes 2007]
Natural substrates and products in Mangifera indica: 1-aminocyclopropane-1-carboxylate + ascorbate + O2 -> ethylene + cyanide + dehydroascorbate + CO2 + H2O (rate-limiting, one of two key enzymes in the pathway of ethylene biosynthesis are those catalyzing the conversion of S-adenosylmethyonine to 1-aminocyclopropane-1-carboxylic acid, ACC, exogenous ethylene accelerates rimpening, endogenous induces it, enzyme expression depends on the developmental stage of the fruit and ethylene) [Lagunes 2007]
Substrates and products in Mangifera indica: 1-aminocyclopropane-1-carboxylate + ascorbate + O2 -> ethylene + cyanide + dehydroascorbate + CO2 + H2O [Lagunes 2007]
Cofactors in Mangifera indica: ascorbate [Lagunes 2007]
Source tissue in Mangifera indica: fruit (mango is a climacteric fruit in which the rate of ethylene production varies widely depending on the cultivar, enzyme expression depends on the developmental stage of the fruit and ethylene) [Lagunes 2007]
Names used in Mangifera indica: 1-aminocyclopropane-1-carboxylate oxidase [Murti 2005]; ACC-oxidase [Murti 2005]; ACC oxidase [Lagunes 2007]; ACO [Lagunes 2007]
Organism in Mangifera indica: cv. Bappakai [Murti 2005]

Protein in Oryza sativa: studied in [Iwamoto 2010]; ACO1 (Q0J1C1) [Houben 2019]
Function in Oryza sativa: physiological function (rate-limiting step in ethylene production) [Houben 2019]
Expression in Oryza sativa: up-regulated (ACO1 transcript accumulation in the lower parts of elongating internodes) [Iwamoto 2010]
Names used in Oryza sativa: aminocyclopropane-1-carboxylate oxidase [Iwamoto 2010]; 1-aminocyclopropane-1-carboxylic acid oxidase [Houben 2019]; ACC-oxidase [Houben 2019]; ACO [Houben 2019]; LOC_Os09g27820 [Houben 2019]; OsACO1 [Houben 2019]

Protein in Lactuca sativa: Ls-ACO1 (B9A0T8), Ls-ACO2 (B9A0T9), Ls-ACO3 (B9A0U0) (Ls-ACO1 (B9A0T8): cv. Grand Rapids; Ls-ACO2 (B9A0T9): cv. Grand Rapids; Ls-ACO3 (B9A0U0): cv. Grand Rapids) [Takahashi 2010]
Expression in Lactuca sativa: up-regulated (mRNA level increased in the primary root after transfer to pH 4.0, addition of 1-aminocyclopropane-1-carboxylic acid or indole-3-acetic acid (at pH 6.0) induce accumulation of mRNA) [Takahashi 2010]; up-regulated (white light irradation of dark-grown seedlings following transfer to pH 4.0 induces accumulation of mRNA) [Takahashi 2010]
Source tissue in Lactuca sativa: root [Takahashi 2010]
Names used in Lactuca sativa: 1-aminocyclopropane-1-carboxylic acid oxidase [Takahashi 2010]; ACC oxidase [Takahashi 2010]; Ls-ACO1 [Takahashi 2010]; Ls-ACO2 [Takahashi 2010]; Ls-ACO3 [Takahashi 2010]

Protein in Pseudotsuga menziesii: ACO (Q1HK31) [Hudgins 2006]
Source tissue in Pseudotsuga menziesii: epithelial cell (highest abundance in epithelial cells of cortical resin ducts) [Hudgins 2006]; parenchymal cell (highest abundance in polyphenolic and ray parenchyma cells) [Hudgins 2006]; stem (constitutively expressed at low levels and expression is slightly increased after wounding) [Hudgins 2006]
Molecular weight in Pseudotsuga menziesii: 35800 Da (calculated from cDNA and confirmed by immunoblotting) [Hudgins 2006]
Names used in Pseudotsuga menziesii: 1-aminocyclopropane-1-carboxylate oxidase [Hudgins 2006]; ACO [Hudgins 2006]; PmACO [Hudgins 2006]

Protein in Vicia sp.: vetch [Pirrung 1999]
Natural substrates and products in Vicia sp.: 1-aminocyclopropane-1-carboxylate + ascorbate + O2 -> ethylene + cyanide + dehydroascorbate + CO2 + H2O [Pirrung 1999]
Substrates and products in Vicia sp.: 1-amino-2-ethylcyclopropane-1-carboxylate + L-ascorbate + O2 -> 1-butene + cyanide + dehydroascorbate + CO2 + H2O (stereoselectivity) [Pirrung 1999]; 1-amino-2-ethylcyclopropane-1-carboxylate + L-ascorbate + O2 -> 1-butene + cyanide + dehydroascorbate + CO2 + H2O (i.e. allo-coronamic acid) [Pirrung 1999]; 1-amino-2-methylcyclopropane-1-carboxylate + L-ascorbate + O2 -> ? (stereoselectivity) [Pirrung 1999]; 1-amino-2-methylcyclopropane-1-carboxylate + L-ascorbate + O2 -> ? (prefers mixture of 1R,2S-amino-2-methylcyclopropane-1-carboxylate) [Pirrung 1999]; 1-aminocyclopropane-1-carboxylate + L-ascorbate + O2 -> ethylene + cyanide + dehydroascorbate + CO2 + H2O (i.e. ACC) [Pirrung 1999]

Protein in Solanum tuberosum: studied in [Mirica 2008b]
Substrates and products in Solanum tuberosum: O2 + 1-aminocyclopropyl-1-carboxylic acid + ascorbate -> ? (assay at pH 7.2, 25°C) [Mirica 2008b]
Names used in Solanum tuberosum: 1-aminocyclopropyl-1-carboxylic acid oxidase [Mirica 2008b]; ACC oxidase [Mirica 2008b]; ACCO [Mirica 2008b]; ACO [Mirica 2008b]; aminocyclopropane-2-carboxylic oxidase [Mirica 2008b]

Protein in Oryza sativa Japonica Group: ACO1 (Q0J1C1) [Houben 2019]
Function in Oryza sativa Japonica Group: physiological function (rate-limiting step in ethylene production) [Houben 2019]
Names used in Oryza sativa Japonica Group: 1-aminocyclopropane-1-carboxylic acid oxidase [Houben 2019]; ACC-oxidase [Houben 2019]; ACO [Houben 2019]; LOC_Os09g27820 [Houben 2019]; OsACO1 [Houben 2019]

Protein in Persea americana: AVOe3 gene [Rocklin 2004]
Reaction and mechanism in Persea americana: 1-aminocyclopropane-1-carboxylate + ascorbate + O2 = ethene + cyanide + dehydroascorbate + CO2 + 2 H2O (mechanism, reaction begins with binding of 1-aminocyclopropane-1-carboxylate and O2, and proceeds via iron oxidation and one-electron reduction to form a peroxy intermediate. Breakdown of the intermediate yields a high-valent iron species which is the true oxidizing reagent for bound 1-aminocyclopropane-1-carboxylate) [Rocklin 2004]
Substrates and products in Persea americana: 1-amino-2-ethylcyclopropane-1-carboxylate + L-ascorbate + O2 + HCO3- -> 1-butene + cyanide + dehydroascorbate + CO2 + H2O [Rocklin 2004]; ascorbate is not required for O2 activation or product formation [Rocklin 2004]
Metals and ions in Persea americana: Fe2+ (oxidizes to Fe(III) during single turnover) [Rocklin 2004]
Activators (+) in Persea americana: ascorbate (addition at 10% of its KM-value significantly accelerates iron oxidation and ethylene formation) [Rocklin 2004]

Protein in Brassica rapa: studied in [Rodriguez-Gacio 2004]
Source tissue in Brassica rapa: silique wall [Rodriguez-Gacio 2004]; seed (activity is highest during the onset of embryogenesis, and declines gradually afterwards, no activity during desiccation period) [Rodriguez-Gacio 2004]
Subunits in Brassica rapa: x * 36800, deduced from gene sequence, x * 36000, SDS-PAGE [Rodriguez-Gacio 2004]
Molecular weight in Brassica rapa: 36000 Da (x * 36800, deduced from gene sequence, x * 36000, SDS-PAGE) [Rodriguez-Gacio 2004]; 36800 Da (x * 36800, deduced from gene sequence, x * 36000, SDS-PAGE) [Rodriguez-Gacio 2004]

Protein in Prunus persica: studied in [Callahan 2007]
Natural substrates and products in Prunus persica: 1-aminocyclopropane-1-carboxylate + ascorbate + O2 -> ethylene + cyanide + dehydroascorbate + CO2 + H2O (last step in ethylene biosynthesis) [Callahan 2007]
Substrates and products in Prunus persica: 1-aminocyclopropane-1-carboxylate + ascorbate + O2 -> ethylene + cyanide + dehydroascorbate + CO2 + H2O [Callahan 2007]
Cofactors in Prunus persica: ascorbate [Callahan 2007]
Cloning in Prunus persica: expression in antisense orientation under control of the 35S promoter in plum fruits, var. Bluebyrd and Stanley, by transformation of plum hypocotyls, the transgenic plants show reduced response to exogenous ethylene and delayed fruit ripening and softening in some lines [Callahan 2007]
Names used in Prunus persica: ACC oxidase [Callahan 2007]

Protein in Pseudomonas syringae: A1Z3B9 (pv. glycinea, strain ICMP2189, gene efe) [Tao 2008]
Natural substrates and products in Pseudomonas syringae: 1-aminocyclopropane-1-carboxylate + ascorbate + O2 -> ethylene + cyanide + dehydroascorbate + CO2 + H2O [Tao 2008]
Cofactors in Pseudomonas syringae: ascorbate [Tao 2008]
Activators (+) in Pseudomonas syringae: cellulose induces the enzyme, while very low level of ethylene is produced when sodium carboxymethyl cellulose or lactose are used as carbon sources [Tao 2008]
Cloning in Pseudomonas syringae: gene efe, expression under the control of Trichoderma reesei cbh1 promoter in Trichoderma viride strain TL124, protoplast transformation, one copy of efe gene is integrated into the chromosomal DNA, expression analysis [Tao 2008]
Names used in Pseudomonas syringae: ethylene-forming enzyme [Tao 2008]

Protein in Antirrhinum majus: L. [Woltering 2005]
Source tissue in Antirrhinum majus: stem (increased homogeneous expression in gravistimulated stems) [Woltering 2005]
Names used in Antirrhinum majus: 1-aminocyclopropane-1-carboxylate oxidase [Woltering 2005]; ACO [Woltering 2005]

Protein in Picea glauca: studied in [Hudgins 2006]
Names used in Picea glauca: 1-aminocyclopropane-1-carboxylate oxidase [Hudgins 2006]; ACO [Hudgins 2006]; PgACO [Hudgins 2006]

Protein in Picea sitchensis: ACO (Q1HK33) [Hudgins 2006]
Names used in Picea sitchensis: 1-aminocyclopropane-1-carboxylate oxidase [Hudgins 2006]; ACO [Hudgins 2006]; PsACO [Hudgins 2006]

Protein in Petunia x hybrida: studied in [Zhang 2004]
Reaction and mechanism in Petunia x hybrida: 1-aminocyclopropane-1-carboxylate + ascorbate + O2 = ethene + cyanide + dehydroascorbate + CO2 + 2 H2O (active site contains a single Fe(II) ligated by residues His177, Asp179, His234, mechanism) [Zhang 2004]
Crystal structure in Petunia x hybrida: apo-enzyme and in complex with Fe(II) or Co(II) [Zhang 2004]

Protein in Citrus aurantiifolia: studied in [Win 2006]
Names used in Citrus aurantiifolia: 1-aminocyclopropane-1-carboxylate oxidase [Win 2006]; ACC oxidase [Win 2006]

Protein in Nicotiana tabacum: studied in [Tierney 2005]
Reaction and mechanism in Nicotiana tabacum: 1-aminocyclopropane-1-carboxylate + ascorbate + O2 = ethene + cyanide + dehydroascorbate + CO2 + 2 H2O (ENDOR studies, structural model of active site both in presence and in absence of substrate) [Tierney 2005]

Protein in Antirrhinum majus L.: L. [Woltering 2005]

Protein in Cucumis melo cv. Andes: studied in [Huang 2010]

Protein in Arabidopsis thaliana Col-0: ACO1 (Q42560) [Datta 2015]

References:
[Pirrung 1999] Pirrung, M.C. Ethylene biosynthesis from 1-aminocyclopropanecarboxylic acid (1999), Acc. Chem. Res., 32, 711-718.
[Zhang 2004] Zhang, Z.; Ren, J.S.; Clifton, I.J.; Schofield, C.J. Crystal structure and mechanistic implications of 1-aminocyclopropane-1-carboxylic acid oxidase--the ethylene-forming enzyme (2004), Chem. Biol., 11, 1383-1394.
[Tierney 2005] Tierney, D.L.; Rocklin, A.M.; Lipscomb, J.D.; Que, L.Jr.; Hoffman, B.M. ENDOR studies of the ligation and structure of the non-heme iron site in ACC oxidase (2005), J. Am. Chem. Soc., 127, 7005-7013.
[Rocklin 2004] Rocklin, A.M.; Kato, K.; Liu, H.W.; Que, L.Jr.; Lipscomb, J.D. Mechanistic studies of 1-aminocyclopropane-1-carboxylic acid oxidase: single turnover reaction (2004), J. Biol. Inorg. Chem., 9, 171-182.
[Zheng 2005] Zheng, Q.L.; Nakatsuka, A.; Itamura, H. Extraction and characterization of 1-aminocyclopropane-1-carboxylic acid (ACC) synthase and ACC oxidase from wounded persimmon fruit (2005), J. Jpn. Soc. Hort. Sci., 74, 159-166.
[Rodriguez-Gacio 2004] Rodriguez-Gacio, M.D.C.; Nicolas, C.; Matilla, A.J. The final step of the ethylene biosynthesis pathway in turnip tops (Brassica rapa): Molecular characterization of the 1-aminocyclopropane-1-carboxylate oxidase BrACO1 throughout zygotic embryogenesis and germination of heterogeneous seeds (2004), Physiol. Plant., 121, 132-140.
[Woltering 2005] Woltering, E.J.; Balk, P.A.; Nijenhuis-de Vries, M.A.; Faivre, M.; Ruys, G.; Somhorst, D.; Philosoph-Hadas, S.; Friedman, H. Regulation and role of differential ethylene biosynthesis in gravistimulated Antirrhinum majus L. cut flower stems (2005), Acta Hortic., 669, 213-218.
[Win 2006] Win, T.O.; Srilaong, V.; Kyu, K.L.; Kanlayanarat, S. An increase in the activity of 1-aminocyclopropene 1-carboxylic acid (ACC) oxidase is associated with yellowing of lime fruit (Citrus aurantifolia, Swingle cv. "Paan") (2006), Acta Hortic., 712, 879-884.
[Murti 2005] Murti, G.S.; Upreti, K.K. Effects of paclobutrazol on leaf water potential, ethylene production, ACC, ACC-oxidase and polyamines in mango seedlings (2005), J. Plant Biol., 32, 183-188.
[Hudgins 2006] Hudgins, J.W.; Ralph, S.G.; Franceschi, V.R.; Bohlmann, J. Ethylene in induced conifer defense: cDNA cloning, protein expression, and cellular and subcellular localization of 1-aminocyclopropane-1-carboxylate oxidase in resin duct and phenolic parenchyma cells (2006), Planta, 224, 865-877.
[Lagunes 2007] Lagunes, L.; Tovar, B.; Mata, M.; Vinay-Vadillo, J.C.; De La Cruz, J.; Garcia, H.S. Effect of exogenous ethylene on ACC content and ACC oxidase activity during ripening of Manila mangoes subjected to hot water treatment (2007), Plant Foods Hum. Nutr., 62, 157-163.
[Callahan 2007] Callahan, A.; Scorza, R. Effects of a peach antisense ACC oxidase gene on plum fruit quality (2007), Acta Hortic., 738, 567-573.
[Tao 2008] Tao, L.; Dong, H.J.; Chen, X.; Chen, S.F.; Wang, T.H. Expression of ethylene-forming enzyme (EFE) of Pseudomonas syringae pv. glycinea in Trichoderma viride (2008), Appl. Microbiol. Biotechnol., 80, 573-578.
[Mirica 2008b] Mirica, L.M.; McCusker, K.P.; Munos, J.W.; Liu, H.W.; Klinman, J.P. 18O kinetic isotope effects in non-heme iron enzymes: probing the nature of Fe/O2 intermediates (2008), J. Am. Chem. Soc., 130, 8122-8123.
[Pan 2008] Pan, G.; Lou, C. Isolation of an 1-aminocyclopropane-1-carboxylate oxidase gene from mulberry (Morus alba L.) and analysis of the function of this gene in plant development and stresses response (2008), J. Plant Physiol., 165, 1204-1213.
[Kondo 2009] Kondo, S.; Meemak, S.; Ban, Y.; Moriguchi, T.; Harada, T. Effects of auxin and jasmonates on 1-aminocyclopropane-1-carboxylate (ACC) synthase and ACC oxidase gene expression during ripening of apple fruit (2009), Postharvest Biol. Technol., 51, 281-284.
[Iwamoto 2010] Iwamoto, M.; Baba-Kasai, A.; Kiyota, S.; Hara, N.; Takano, M. ACO1, a gene for aminocyclopropane-1-carboxylate oxidase: Effects on internode elongation at the heading stage in rice (2010), Plant Cell Environ., 33, 805-815.
[Takahashi 2010] Takahashi, H.; Shinkawa, T.; Nakai, S.; Inoue, Y. Differential expression of ACC oxidase genes during low-pH-induced root hair formation in lettuce (Lactuca sativa L.) seedlings (2010), Plant Growth Regul., 62, 137-149.
[Huang 2010] Huang, S.; Sawaki, T.; Takahashi, A.; Mizuno, S.; Takezawa, K.; Matsumura, A.; Yokotsuka, M.; Hirasawa, Y.; Sonoda, M.; Nakagawa, H.; Sato, T. Melon EIN3-like transcription factors (CmEIL1 and CmEIL2) are positive regulators of an ethylene- and ripening-induced 1-aminocyclopropane-1-carboxylic acid oxidase gene (CM-ACO1) (2010), Plant Sci., 178, 251-257.
[Kondo 2012] Kondo, S.; Tomiyama, H.; Kittikorn, M.; Okawa, K.; Ohara, H.; Yokoyama, M.; Ifuku, O.; Saito, T.; Ban, Y.; Tatsuki, M.; Moriguchi, T.; Murata, A.; Watanabe, N. Ethylene production and 1-aminocyclopropane-1-carboxylate (ACC) synthase and ACC oxidase gene expression in apple fruit are affected by 9,10-ketol-octadecadienoic acid (KODA) (2012), Postharvest Biol. Technol., 72, 20-26.
[Xiao 2016] Xiao, G.; Li, L.; Teng, K.; Chao, Y.; Han, L. Cloning and expression of the 1-aminocyclopropane-1-carboxylic oxidase gene from agrostis stolonifera (2016), Genet. Mol. Res., 15, gmr15049034.
[Datta 2015] Datta, R.; Kumar, D.; Sultana, A.; Hazra, S.; Bhattacharyya, D.; Chattopadhyay, S. Glutathione regulates 1-aminocyclopropane-1-carboxylate synthase transcription via WRKY33 and 1-aminocyclopropane-1-carboxylate oxidase by modulating messenger RNA stability to induce ethylene synthesis during stress (2015), Plant Physiol., 169, 2963-2981 .
[Houben 2019] Houben, M.; Van de Poel, B. 1-Aminocyclopropane-1-carboxylic acid oxidase (ACO) the enzyme that makes the plant hormone ethylene (2019), Front. Plant Sci., 10, 695.